Pathway: glycerophospholipid metabolism
Organism: Thermobifida fusca (strain YX)

Class: Membrane lipid metabolism

Member: Glycerol-3-phosphate dehydrogenase [NAD(P)+], gene gpsA (Tfu_0631), UniProt Q47S98, EC 1.1.1.94
  dihydroxyacetone phosphate + NADH + H(+) => sn-glycerol 3-phosphate + NAD(+) [RHEA:11092]
  dihydroxyacetone phosphate + NADPH + H(+) => sn-glycerol 3-phosphate + NADP(+) [RHEA:11096]
  Location: Cytoplasm
  Function: Catalyzes the reduction of the glycolytic intermediate dihydroxyacetone phosphate (DHAP) to sn-glycerol 3-phosphate (G3P), the key precursor for phospholipid synthesis.
  Evidence for the pathway: by sequence model
